Regulated entity: BCL2L1
Type: protein
Organism: Homo sapiens
Identifier: Q07817
Protein name: Bcl-2-like protein 1

Curated causal relations that act on it:
1. LGALS3 (Galectin-3) stabilizes BCL2L1 (indirect).
  Evidence (PMID 21821001; Homo sapiens, K-562 cell): Our study also showed that a number of K562 cells survived despite the apoptotic stimuli. Within these surviving cells, galectin-3 was upregulated through newly synthesized protein. Notably, inducible galectin-3, which stabilized the pro-survival Bcl-2 family proteins Mcl-1, Bcl-xL, and Bcl-2, was essential for anti-apoptosis. Unpredictably, GSK-3β was critical for inducible galectin-3 expression as well as for cell survival. As summarized in Fig. 4C, we not only found inducible galectin-3 has an anti-apoptotic effect, but we also identified a GSK-3β-regulated mechanism for apoptotic resistance in K562 cells.
2. CDK2 (Cyclin-dependent kinase 2) up-regulates the activity of BCL2L1 by phosphorylation at Ser73 (NGATGHSsSLDAREV).
  Evidence (PMID 27239332; Homo sapiens): Our findings show that Cdk2 phosphorylation of Bcl-xL at Ser73, but not the Bcl-xL cleavage products, is necessary and sufficient to induce cell death.
3. PLK3 (Serine/threonine-protein kinase PLK3) up-regulates BCL2L1 by phosphorylation at Ser49 (ESEMETPsAINGNPS).
  Evidence (PMID 21336504; Homo sapiens): Polo kinase 3 (plk3) was implicated in bcl-xl(ser49) phosphorylation. These data indicate that, during g2 checkpoint, phospho-bcl-xl(ser49) is another downstream target of plk3, acting to stabilize g2 arrest.
4. CD27 (CD27 antigen) increases the expression of BCL2L1 by transcriptional regulation (indirect).
  Evidence (PMID 12324477; Homo sapiens, B-lymphocyte): Cd40 ligation up-regulated bcl-2 and bcl-xl as much as 9.7- (p < 0.01) and 6.8-fold (p < 0.01), respectively (fig. 2, b and c). Under similar conditions, cd27 ligation also up-regulated bcl-2 and bcl-xl as much as 5.0- (p < 0.01) and 3.9-fold (p < 0.01), respectively.
5. CD40 (Tumor necrosis factor receptor superfamily member 5) increases the expression of BCL2L1 by transcriptional regulation (indirect).
  Evidence (PMID 12324477; Homo sapiens, B-lymphocyte): Cd40 ligation up-regulated bcl-2 and bcl-xl as much as 9.7- (p < 0.01) and 6.8-fold (p < 0.01), respectively (fig. 2, b and c). Under similar conditions, cd27 ligation also up-regulated bcl-2 and bcl-xl as much as 5.0- (p < 0.01) and 3.9-fold (p < 0.01), respectively.
6. CREB1 (Cyclic AMP-responsive element-binding protein 1) increases the expression of BCL2L1 by transcriptional regulation (indirect).
  Evidence (PMID 16205321; Homo sapiens): The results showed that the nuclear pkcalpha was significantly decreased in the liver during sepsis, which was accompanied by decreases in phospho-creb content, dna-binding activity of creb, and bcl-xl expression.
7. FLT3 (Receptor-type tyrosine-protein kinase FLT3) increases the expression of BCL2L1 by transcriptional regulation (indirect).
  Evidence (PMID 15626738; Mus musculus): FLT3-ITD-TKD dual mutants induce hyperactivation of STAT5 and up-regulation of its downstream targets Bcl-x(L) and RAD51 in Ba/F3 cells
8. STAT5A (Signal transducer and activator of transcription 5A) increases the expression of BCL2L1 by transcriptional regulation.
  Evidence (PMID 15626738; Mus musculus): FLT3-ITD-TKD dual mutants induce hyperactivation of STAT5 and up-regulation of its downstream targets Bcl-x(L) and RAD51 in Ba/F3 cells
9. EIF3E (Eukaryotic translation initiation factor 3 subunit E) up-regulates the quantity of BCL2L1 by translation regulation (indirect).
  Evidence (PMID 20453879; Homo sapiens, MDA-MB-231 cell, U2-OS cell): Validated mRNA targets regulated positively at the translational level by eIF3e included urokinase-type plasminogen activator and apoptotic regulator BCL-XL, whereas synthesis of proteins including the mitotic checkpoint component MAD2L1 was negatively regulated. Taken together, our study data suggest that eIF3e has a positive role in breast cancer progression.
10. E (Envelope small membrane protein, Severe acute respiratory syndrome-related coronavirus) down-regulates the activity of BCL2L1 (indirect).
  Evidence (PMID 16048439; Homo sapiens, JURKAT cell): SARS-CoV E protein induces apoptosis by 'sequestering' Bcl-xL to the membranes of ER and Golgi, where the SARS-CoV E protein is located. As a consequence, the existing balance between pro-survival protein Bcl-xL and pro-apoptotic proteins, including Bax and BH3-domain-only proteins, is tipped by SARS CoV E protein, so that sequestered Bcl-xL could not fulfil its normal function in inhibition of apoptosis.   This result implied that SARS-CoV E protein might induce T-cell apoptosis via a pathway antagonistic to the mitochondrion-dependent mechanism of Bcl-xL.
11. 7a (ORF7a protein, Severe acute respiratory syndrome-related coronavirus) down-regulates the activity of BCL2L1 by binding.
  Evidence (PMID 17428862; Homo sapiens): In this study, we show that the overexpression of Bcl-XL, a prosurvival member of the Bcl-2 family, blocks 7a-induced apoptosis, suggesting that the mechanism for apoptosis induction by 7a is at the level of or upstream from the Bcl-2 family.
12. BAD (Bcl2-associated agonist of cell death) down-regulates the activity of BCL2L1 by binding.
  Evidence (PMID 7834748): Bad binds more strongly to Bcl-x, than Bcl-2 in mammalian cells, and it reversed the death repressor activity of Bcl-x,, but not that of Bcl-2. When Bad dimerized with Bcl-x,, Bax was displaced and apoptosis was restored.
  Evidence (PMID 15694340; Homo sapiens, HEK-293 cell): Bad, however, bound tightly to bcl-2, bcl2l1, and bcl2l2
13. BBC3 (Bcl-2-binding component 3, isoforms 1/2) down-regulates the activity of BCL2L1 by binding.
  Evidence (PMID 15694340; Homo sapiens, HEK-293 cell): Only bimbh3 and bbc3 had comparable strong affinities for all the prosurvival proteins. The members that promote cell survival, including mammalian bcl-2, bcl-xl,bcl-w, mcl-1, and a1.Puma promotes bax translocation by both by directly interacting with bax and by competitive binding to bcl-x(l) in uv-induced apoptosis.
14. BCL2L11 (Bcl-2-like protein 11) down-regulates the activity of BCL2L1 by binding.
  Evidence (PMID 18498746; Homo sapiens, HEK-293 cell): Bim can induce apoptosis by interacting with anti-apoptotic members of the bcl2 family, including bcl2, bcl-xl and mcl-1.Bim binds bcl-2, bcl2l1, bcl2l2, mcl1 and a1 tightly.
15. BCL2L11 (Bcl-2-like protein 11) down-regulates BCL2L1 by binding.
  Evidence (PMID 15694340; Homo sapiens): Bim can induce apoptosis by interacting with anti-apoptotic members of the bcl2 family, including bcl2, bcl-xl and mcl-1.Bim binds bcl-2, bcl2l1, bcl2l2, mcl1 and a1 tightly.
16. BID (BH3-interacting domain death agonist) down-regulates the activity of BCL2L1 by binding.
  Evidence (PMID 22464442; Homo sapiens, MCF-7 cell): Overexpression of antiapoptotic proteins including Bcl-XL and/or Bcl-2 contributes to tumor initiation, progression, and resistance to therapy by direct interactions with proapoptotic BH3 proteins. Release of BH3 proteins from antiapoptotic proteins kills some cancer cells and sensitizes others to chemotherapy. Binding of Bcl-XL and Bcl-2 to the BH3 proteins Bad, Bid, and the three major isoforms of Bim was measured for fluorescent protein fusions in live cells using fluorescence lifetime imaging microscopy and fluorescence resonance energy transfer.
17. BIK (Bcl-2-interacting killer) down-regulates BCL2L1 by binding.
  Evidence (PMID 7478623; Homo sapiens): We have identified a novel cellular protein, bik, that interacts with the cellular survival-promoting proteins, bcl-2 and bcl-xl in transient transfection assays, bik promotes cell death in a manner similar to the death-promoting members of the bcl-2 family, bax and bak.
18. HRK (Activator of apoptosis harakiri) down-regulates BCL2L1 by binding.
  Evidence (PMID 9130713; Homo sapiens): Hrk, physically interacts with the death-repressor proteins bcl2 and bcl2l1. Hrk activates cell death at least in part by interacting with and inhibiting the protection afforded by bcl2 and bcl2l1.
19. 4-[4-[[2-(4-chlorophenyl)-5,5-dimethyl-1-cyclohexenyl]methyl]-1-piperazinyl]-N-[4-[[(2R)-4-(4-morpholinyl)-1-(phenylthio)butan-2-yl]amino]-3-(trifluoromethylsulfonyl)phenyl]sulfonylbenzamide (chemical) down-regulates BCL2L1 by chemical inhibition.
  Evidence (Other; Homo sapiens; The effect has been demonstrated using Q07817-1)
20. ABT-737 (chemical) down-regulates BCL2L1 by chemical inhibition.
  Evidence (PMID 17200714; Homo sapiens, leukemia cell, B-lymphocyte, lymphoma cell): A cell-permeant compound, abt-737, binds with high affinity to bcl2, bcl2l1, and bcl2l2, antagonizes their antiapoptotic function, and induces apoptosis in select human tumor cell lines, primary patient-derived cells.
  Evidence (Other; Homo sapiens; The effect has been demonstrated using Q07817-1)
21. N-[4-(2-tert-butylphenyl)sulfonylphenyl]-2,3,4-trihydroxy-5-[(2-propan-2-ylphenyl)methyl]benzamide (chemical) down-regulates BCL2L1 by chemical inhibition.
  Evidence (Other; Homo sapiens; The effect has been demonstrated using Q07817-1)
22. Obatoclax mesylate (chemical) down-regulates the activity of BCL2L1 by chemical inhibition.
  Evidence (PMID 23515850; in vitro): Obatoclax and its predecessor analogs bind to BCL-2, BCL-XL, BCL-w, BCL-B, BFL-1, and MCL-1 in vitro
23. chelerythrine (chemical) down-regulates BCL2L1 by chemical inhibition.
  Evidence (PMID 12702731; Homo sapiens): Chelerythrine inhibited the bclxl-bak bh3 peptide binding with ic50 of 1.5 micro m and displaced bax, a bh3-containing protein, from bclxl.
24. CDK1 (Cyclin-dependent kinase 1) down-regulates the activity of BCL2L1 by phosphorylation.
  Evidence (PMID 19917720; Homo sapiens, KB-3-1 cell): Cyclin-Dependent Kinase 1-Mediated Bcl-xL/Bcl-2 Phosphorylation Acts as a Functional Link Coupling Mitotic Arrest and Apoptosis These findings suggest a model whereby a switch in the duration of CDK1 activation, from transient during mitosis to sustained during mitotic arrest, dramatically increases the extent of Bcl-xL/Bcl-2 phosphorylation, resulting in inactivation of their antiapoptotic function. Thus, phosphorylation of antiapoptotic Bcl-2 proteins acts as a sensor for CDK1 signal duration and as a functional link coupling mitotic arrest to apoptosis.
25. IKBKB (Inhibitor of nuclear factor kappa-B kinase subunit beta) down-regulates the quantity of BCL2L1 by phosphorylation.
  Evidence (PMID 19488402; Homo sapiens): We present evidence for a signaling network that involves phosphorylation and reduction of Bcl-xL by IKKbeta, and subsequent activation of caspases, which can cleave Htt. We propose that IKKbeta reduces Bcl-xL levels by phosphorylation (XREF_FIG), a modification known to promote Bcl-xL degradation .
26. JNK (protein family: MAPK8, MAPK9, MAPK10) down-regulates BCL2L1 by phosphorylation at Ser62 (PSWHLADsPAVNGAT), Thr47 (GTESEMEtPSAINGN), Thr115 (LTSQLHItPGTAYQS).
  Evidence (PMID 12633850; Homo sapiens, prostate gland cancer cell): We have identified that serine 62 is the necessary site for taxol- or 2-me-induced bcl-xl phosphorylation in summary, our studies suggest that the phosphorylation of bcl-xl by stress response kinase signaling might oppose the anti-apoptotic function of bcl-xl
  Evidence (PMID 10617621; Homo sapiens): Sapk phosphorylates bcl-x(l) on threonine 47 (thr-47) and threonine 115 (thr-115) in vitro and in vivo. In contrast to wild-type bcl-x(l), a mutant bcl-x(l) with the two threonines substituted by alanines (ala-47, ala-115) is a more potent inhibitor of ionizing radiation-induced apoptosis
27. MAPK8 (Mitogen-activated protein kinase 8) down-regulates BCL2L1 by phosphorylation at Ser62 (PSWHLADsPAVNGAT).
  Evidence (PMID 12633850; Homo sapiens, prostate gland cancer cell): By site-directed mutagenesis studies, we have identified that serine 62 is the necessary site for taxol- or 2-me-induced bcl-xl phosphorylation in prostate cancer cells. Further studies with the inhibitor of jun kinase (jnk) and phosphorylation mutant of bcl-xl reveal the augmentative role of jnk-mediated bcl-xl phosphorylation in apoptosis of prostate cancer cells. In summary, our studies suggest that the phosphorylation of bcl-xl by stress response kinase signaling might oppose the anti-apoptotic function of bcl-xl to permit prostate cancer cells to die by apoptosis
28. hsa-miR-491-5p (microRNA) represses the expression of BCL2L1 by post transcriptional regulation.
  Evidence (PMID 25299770; Homo sapiens, IGROV-1 cell): We found that miR-491-5p efficiently induces apoptosis in IGROV1-R10 cells by directly inhibiting BCL-XL expression and by inducing BIM accumulation in its dephosphorylated form.
29. CD79A (B-cell antigen receptor complex-associated protein alpha chain) represses the expression of BCL2L1 by transcriptional regulation (indirect).
  Evidence (PMID 12324477; Homo sapiens, B-lymphocyte): Bcr ligation activated mitochondrial apoptotic pathways including down-regulation of bcl-x(l).
30. SH2B3 (SH2B adapter protein 3) represses the expression of BCL2L1 by transcriptional regulation (indirect).
  Evidence (PMID 22101255; Homo sapiens): Our results indicated that lnk/sh2b3 constrains expression of bcl-xl and participates in the regulation of hsc homeostasis by maintaining proper responses against various proapoptotic stimuli.
31. PRKN (E3 ubiquitin-protein ligase parkin) destabilizes BCL2L1 by ubiquitination.
  Evidence (PMID 28038320; Homo sapiens): In cells, we found BCL-XL levels were reduced by overexpression of PARK2, but this catalytic activity was blocked by the proteasome inhibitor MG132, suggesting degradation of BCL-XL protein by PARK2 is dependent on the proteasome system (XREF_FIG A). PARK2 directly binds to and ubiquitinates BCL-XL.
32. RNF183 (E3 ubiquitin-protein ligase RNF183) destabilizes BCL2L1 by ubiquitination.
  Evidence (PMID 29507230; Homo sapiens): As an E3 ligase, RNF183 ubiquitinates Bcl-xL, causing its degradation and subsequent apoptosis.